Dianteisopentadecanoylphosphatidylethanolamine (cpd15699) in ModelSEED biochemistry

formula C35H70NO8P, charge 0, mass 663.0

Formed in:
- 2 H+ + Dianteisopentadecanoylphosphatidylserine <=> CO2 + Dianteisopentadecanoylphosphatidylethanolamine (rxn10236, EC 4.1.1.65)
Consumed in:
- 0.01816 phosphatidylethanolamine ditetradecanoyl + 0.07327 phosphatidylethanolamine dihexadecanoyl + 0.02483 phosphatidylethanolamine dioctadecanoyl + 0.005699 Phosphatidylglycerol ditetradecanoyl + 0.02308 Phosphatidylglycerol dihexadecanoyl + 0.007846 Phosphatidylglycerol dioctadecanoyl + 0.05369 Diisoheptadecanoylphosphatidylethanolamine + 0.1262 Dianteisoheptadecanoylphosphatidylethanolamine + 0.008684 Diisotetradecanoylphosphatidylethanolamine + 0.1459 Diisopentadecanoylphosphatidylethanolamine + 0.2473 Dianteisopentadecanoylphosphatidylethanolamine + 0.0341 Diisohexadecanoylphosphatidylethanolamine + 0.008709 Triglucosyl-1,2 dipalmitoylglycerol + 0.002095 Triglucosyl-1,2 dimyristoylglycerol + 0.003029 Triglucosyl-1,2 distearoylglycerol + 0.006468 Triglucosyl-1,2 diisoheptadecanoylglycerol + 0.0152 Triglucosyl-1,2 dianteisoheptadecanoylglycerol + 0.001002 Triglucosyl-1,2 diisotetradecanoylglycerol + 0.0171 Triglucosyl-1,2 diisopentadecanoylglycerol + 0.02897 Triglucosyl-1,2 dianteisopentadecanoylglycerol + 0.004053 Triglucosyl-1,2 diisohexadecanoylglycerol + 0.01694 Diisoheptadecanoylphosphatidylglycerol + 0.03982 Dianteisoheptadecanoylphosphatidylglycerol + 0.002726 Diisotetradecanoylphosphatidylglycerol + 0.04589 Diisopentadecanoylphosphatidylglycerol + 0.07776 Dianteisopentadecanoylphosphatidylglycerol + 0.01074 Diisohexadecanoylphosphatidylglycerol + 0.01447 Diglucosyl-1,2 dipalmitoylglycerol + 0.003517 Diglucosyl-1,2 dimyristoylglycerol + 0.004989 Diglucosyl-1,2 distearoylglycerol + 0.0107 Diglucosyl-1,2 diisoheptadecanoylglycerol + 0.02515 Diglucosyl-1,2 dianteisoheptadecanoylglycerol + 0.001682 Diglucosyl-1,2 diisotetradecanoylglycerol + 0.02855 Diglucosyl-1,2 diisopentadecanoylglycerol + 0.04838 Diglucosyl-1,2 dianteisopentadecanoylglycerol + 0.006735 Diglucosyl-1,2 diisohexadecanoylglycerol + 0.01119 Monoglucosyl-1,2 dipalmitoylglycerol + 0.00276 Monoglucosyl-1,2 dimyristoylglycerol + 0.003807 Monoglucosyl-1,2 distearoylglycerol + 0.008216 Monoglucosyl-1,2 diisoheptadecanoylglycerol + 0.01931 Monoglucosyl-1,2 dianteisoheptadecanoylglycerol + 0.00132 Monoglucosyl-1,2 diisotetradecanoylglycerol + 0.02224 Monoglucosyl-1,2 diisopentadecanoylglycerol + 0.03768 Monoglucosyl-1,2 dianteisopentadecanoylglycerol + 0.005208 Monoglucosyl-1,2 diisohexadecanoylglycerol + 0.002845 Palmitoyllysylphophatidylglycerol + 0.0006934 Myristoyllysylphophatidylglycerol + 0.0009777 Stearoyllysylphophatidylglycerol + 0.0021 Isoheptadecanoyllysylphophatidylglycerol + 0.004935 Anteisoheptadecanoyllysylphophatidylglycerol + 0.0003316 Isotetradecanoyllysylphophatidylglycerol + 0.005621 Isopentadecanoyllysylphophatidylglycerol + 0.009523 Anteisopentadecanoyllysylphophatidylglycerol + 0.001324 Isohexadecanoyllysylphophatidylglycerol + 0.0005977 Palmitoylcardiolipin (B. subtilis) + 0.0001484 Myristoylcardiolipin (B. subtilis) + 0.0002022 Stearoylcardiolipin (B. subtilis) + 0.0004375 Isoheptadecanoylcardiolipin (B. subtilis) + 0.001028 Anteisoheptadecanoylcardiolipin (B. subtilis) + 0.001192 Isopentadecanoylcardiolipin (B. subtilis) + 0.002019 Anteisopentadecanoylcardiolipin (B. subtilis) + 0.0002781 Isohexadecanoylcardiolipin (B. subtilis) <=> Lipid composition of B. subtilis (rxn10201)
- 6.06e-05 phosphatidylethanolamine ditetradecanoyl + 5.57e-05 phosphatidylethanolamine dihexadecanoyl + 5.15e-05 phosphatidylethanolamine dioctadecanoyl + 5.78e-05 Phosphatidylglycerol ditetradecanoyl + 5.33e-05 Phosphatidylglycerol dihexadecanoyl + 4.95e-05 Phosphatidylglycerol dioctadecanoyl + 5.35e-05 Diisoheptadecanoylphosphatidylethanolamine + 5.35e-05 Dianteisoheptadecanoylphosphatidylethanolamine + 6.06e-05 Diisotetradecanoylphosphatidylethanolamine + 5.8e-05 Diisopentadecanoylphosphatidylethanolamine + 5.8e-05 Dianteisopentadecanoylphosphatidylethanolamine + 5.57e-05 Diisohexadecanoylphosphatidylethanolamine + 5.14e-05 Diisoheptadecanoylphosphatidylglycerol + 5.14e-05 Dianteisoheptadecanoylphosphatidylglycerol + 5.78e-05 Diisotetradecanoylphosphatidylglycerol + 5.55e-05 Diisopentadecanoylphosphatidylglycerol + 5.55e-05 Dianteisopentadecanoylphosphatidylglycerol + 5.33e-05 Diisohexadecanoylphosphatidylglycerol + 2.85e-05 Palmitoylcardiolipin (B. subtilis) + 3.11e-05 Myristoylcardiolipin (B. subtilis) + 2.63e-05 Stearoylcardiolipin (B. subtilis) + 2.74e-05 Isoheptadecanoylcardiolipin (B. subtilis) + 2.74e-05 Anteisoheptadecanoylcardiolipin (B. subtilis) + 2.97e-05 Isopentadecanoylcardiolipin (B. subtilis) + 2.97e-05 Anteisopentadecanoylcardiolipin (B. subtilis) + 2.85e-05 Isohexadecanoylcardiolipin (B. subtilis) <=> Generic lipid content (rxn11921)
- 0.0006954 Dianteisoheptadecanoylphosphatidylethanolamine + 0.0007541 Dianteisopentadecanoylphosphatidylethanolamine <=> Anteisobranched phosphatidylethanolamine (rxn12467)